Tetradecanoylphorbol Acetate (part 5 of 9)
Mus musculus, Comparative Toxicogenomics Database, MeSH D013755

- myricetin inhibits the reaction [Tetradecanoylphorbol Acetate results in increased phosphorylation of MAPK3 protein] (PMID 17693661)
- N-(2(R)-2-(hydroxamidocarbonylmethyl)-4-methylpentanoyl)-L-tryptophan methylamide inhibits the reaction [[Tetradecanoylphorbol Acetate co-treated with Capsaicin] results in increased phosphorylation of MAPK3 protein] (PMID 20660715)
- perillyl alcohol inhibits the reaction [Tetradecanoylphorbol Acetate results in increased phosphorylation of MAPK3 protein] (PMID 19161993)
- piperine inhibits the reaction [Tetradecanoylphorbol Acetate results in increased phosphorylation of MAPK3 protein] (PMID 22542552)
- PLD2 protein promotes the reaction [[Tetradecanoylphorbol Acetate co-treated with Ionomycin] results in increased phosphorylation of and results in increased activity of MAPK3 protein] (PMID 18423386)
- RAC2 protein affects the reaction [Tetradecanoylphorbol Acetate results in increased phosphorylation of MAPK3 protein] (PMID 11145705)
- RACK1 protein affects the reaction [Tetradecanoylphorbol Acetate results in increased phosphorylation of and results in increased activity of MAPK3 protein] (PMID 12782152)
- Resveratrol inhibits the reaction [Tetradecanoylphorbol Acetate results in increased phosphorylation of MAPK3 protein] (PMID 16474181)
- Ro 31-8220 inhibits the reaction [Tetradecanoylphorbol Acetate results in increased phosphorylation of MAPK3 protein] (PMID 12083801)
- Ro 32-0432 inhibits the reaction [Tetradecanoylphorbol Acetate results in increased phosphorylation of MAPK3 protein] (PMID 14511371)
- RTKI cpd inhibits the reaction [[Tetradecanoylphorbol Acetate co-treated with Capsaicin] results in increased phosphorylation of MAPK3 protein] (PMID 20660715)
- SB 203580 promotes the reaction [Tetradecanoylphorbol Acetate results in increased phosphorylation of and results in increased activity of MAPK3 protein] (PMID 10993886)
- [Tetradecanoylphorbol Acetate co-treated with 9,10-Dimethyl-1,2-benzanthracene] results in increased phosphorylation of MAPK3 protein (PMID 22760862)
- [Tetradecanoylphorbol Acetate co-treated with Cadmium Chloride] results in increased phosphorylation of MAPK3 protein (PMID 27432484)
- [Tetradecanoylphorbol Acetate co-treated with Capsaicin] results in increased phosphorylation of MAPK3 protein (PMID 20660715)
- [Tetradecanoylphorbol Acetate co-treated with Ionomycin] results in increased phosphorylation of and results in increased activity of MAPK3 protein (PMID 18423386)
- Tetradecanoylphorbol Acetate inhibits the reaction [[Air Pollutants results in increased abundance of Particulate Matter] which results in decreased expression of MAPK3 protein modified form] (PMID 35608139)
- Tetradecanoylphorbol Acetate inhibits the reaction [NPY protein promotes the reaction [Phenylephrine results in increased phosphorylation of MAPK3 protein]] (PMID 10660688)
- Tetradecanoylphorbol Acetate inhibits the reaction [Phenylephrine results in increased phosphorylation of MAPK3 protein] (PMID 10660688)
- Tetradecanoylphorbol Acetate inhibits the reaction [taiwanin C results in decreased phosphorylation of MAPK3 protein] (PMID 26537528)
- Tetradecanoylphorbol Acetate promotes the reaction [Tetrachlorodibenzodioxin results in increased phosphorylation of and results in increased activity of MAPK3 protein] (PMID 10037446)
- Tetradecanoylphorbol Acetate results in increased phosphorylation of and results in increased activity of MAPK3 protein (PMID 10037446, 10993886, 12782152)
- U 0126 inhibits the reaction [Tetradecanoylphorbol Acetate promotes the reaction [Bucladesine results in increased phosphorylation of and results in increased activity of MAPK3 protein]] (PMID 19282384)
- zerumbone inhibits the reaction [Tetradecanoylphorbol Acetate results in increased phosphorylation of MAPK3 protein] (PMID 15122579)
- Chenodeoxycholic Acid inhibits the reaction [Tetradecanoylphorbol Acetate results in increased phosphorylation of MAPK8 protein] (PMID 25496033)
- GW 4064 inhibits the reaction [Tetradecanoylphorbol Acetate results in increased phosphorylation of MAPK8 protein] (PMID 25496033)
- Chenodeoxycholic Acid inhibits the reaction [Tetradecanoylphorbol Acetate results in increased phosphorylation of MAPK9 protein] (PMID 25496033)
- GW 4064 inhibits the reaction [Tetradecanoylphorbol Acetate results in increased phosphorylation of MAPK9 protein] (PMID 25496033)
- myricetin inhibits the reaction [Tetradecanoylphorbol Acetate results in increased phosphorylation of MAPK9 protein] (PMID 17693661)
- [Methylnitronitrosoguanidine co-treated with Tetradecanoylphorbol Acetate] results in decreased expression of MARCKS mRNA (PMID 19840844)
- [Tetradecanoylphorbol Acetate co-treated with [Cadmium Chloride results in increased abundance of Cadmium]] affects the expression of MARCKSL1 mRNA (PMID 31904401)
- [Tetradecanoylphorbol Acetate co-treated with [Cadmium Chloride results in increased abundance of Cadmium]] affects the expression of MEST mRNA (PMID 31904401)
- [Tetradecanoylphorbol Acetate co-treated with [Cadmium Chloride results in increased abundance of Cadmium]] affects the expression of MGMT mRNA (PMID 31904401)
- Dexamethasone inhibits the reaction [Tetradecanoylphorbol Acetate results in increased expression of and results in increased activity of MMP9 protein] (PMID 14515793)
- Indomethacin inhibits the reaction [Tetradecanoylphorbol Acetate results in increased expression of and results in increased activity of MMP9 protein] (PMID 14515793)
- [Methylcholanthrene co-treated with Tetradecanoylphorbol Acetate] results in decreased expression of MMP9 mRNA (PMID 23519560)
- Resveratrol inhibits the reaction [Tetradecanoylphorbol Acetate results in increased expression of and results in increased activity of MMP9 protein] (PMID 14515793)
- [sodium arsenite results in increased susceptibility to [9,10-Dimethyl-1,2-benzanthracene co-treated with Tetradecanoylphorbol Acetate]] which results in increased expression of MMP9 protein (PMID 35364107)
- TAC 101 inhibits the reaction [Tetradecanoylphorbol Acetate results in increased expression of MMP9 protein] (PMID 9848099)
- Tetradecanoylphorbol Acetate results in increased expression of and results in increased activity of MMP9 protein (PMID 14515793)
- 12-acetoxyhawtriwaic acid lactone inhibits the reaction [Tetradecanoylphorbol Acetate results in increased activity of MPO protein] (PMID 18670081)
- 2,3,5-trimethyl-6-(12-hydroxy-5,10-dodecadiynyl)-1,4-benzoquinone inhibits the reaction [Tetradecanoylphorbol Acetate results in increased activity of MPO protein] (PMID 7812673)
- 2-(4-hydroxy-3,5-dimethylphenyl)-5-methoxy-3-methylindole inhibits the reaction [Tetradecanoylphorbol Acetate results in increased activity of MPO protein] (PMID 7812673)
- 7-(3-(2-(cyclopropylmethyl)-3-methoxy-4-((methylamino)carbonyl)phenoxy)propoxy)-3,4-dihydro-8-propyl-2H-1-benzopyran-2-propanoic acid inhibits the reaction [Tetradecanoylphorbol Acetate results in increased activity of MPO protein] (PMID 7812673)
- bisindolylmaleimide I inhibits the reaction [Tetradecanoylphorbol Acetate results in increased activity of MPO protein] (PMID 8273558)
- caffeic acid inhibits the reaction [Tetradecanoylphorbol Acetate promotes the reaction [MPO protein results in increased metabolism of Hydrogen Peroxide]] (PMID 22036979)
- caffeic acid inhibits the reaction [Tetradecanoylphorbol Acetate results in increased activity of MPO protein] (PMID 22036979)
- centipedic acid inhibits the reaction [Tetradecanoylphorbol Acetate results in increased activity of MPO protein] (PMID 18670081)
- E 6080 inhibits the reaction [Tetradecanoylphorbol Acetate results in increased activity of MPO protein] (PMID 7812673)
- Indomethacin inhibits the reaction [Tetradecanoylphorbol Acetate results in increased activity of MPO protein] (PMID 16716910)
- Mangifera indica extract inhibits the reaction [Tetradecanoylphorbol Acetate results in increased activity of MPO protein] (PMID 16716910)
- Resveratrol inhibits the reaction [Tetradecanoylphorbol Acetate results in increased expression of MPO] (PMID 10381133)
- SC 41930 inhibits the reaction [Tetradecanoylphorbol Acetate results in increased activity of MPO protein] (PMID 7812673)
- scalaradial inhibits the reaction [Tetradecanoylphorbol Acetate results in increased activity of MPO protein] (PMID 8113982)
- Tetradecanoylphorbol Acetate promotes the reaction [MPO protein results in increased metabolism of Hydrogen Peroxide] (PMID 22036979)
- zileuton inhibits the reaction [Tetradecanoylphorbol Acetate results in increased activity of MPO protein] (PMID 7812673)
- [Methylnitronitrosoguanidine co-treated with Tetradecanoylphorbol Acetate] results in decreased expression of MPP1 mRNA (PMID 19840844)
- corosolic acid inhibits the reaction [Tetradecanoylphorbol Acetate results in increased expression of MRC1 mRNA] (PMID 32135139)
- Metformin inhibits the reaction [Tetradecanoylphorbol Acetate results in increased expression of MRC1 mRNA] (PMID 26497364)
- Metformin inhibits the reaction [Tetradecanoylphorbol Acetate results in increased expression of MRC1 protein] (PMID 26497364)
- tamibarotene inhibits the reaction [Tetradecanoylphorbol Acetate results in increased expression of MSR1 mRNA] (PMID 16484594)
- [Methylnitronitrosoguanidine co-treated with Tetradecanoylphorbol Acetate] results in increased expression of MT1 mRNA (PMID 19840844)
- MT1 results in increased susceptibility to Tetradecanoylphorbol Acetate (PMID 9506445)
- MT2 results in increased susceptibility to Tetradecanoylphorbol Acetate (PMID 9506445)
- [Tetradecanoylphorbol Acetate co-treated with [Cadmium Chloride results in increased abundance of Cadmium]] affects the expression of MT2 mRNA (PMID 31904401)
- [Tetradecanoylphorbol Acetate co-treated with [Cadmium Chloride results in increased abundance of Cadmium]] affects the expression of MX1 mRNA (PMID 31904401)
- bicyclol inhibits the reaction [Tetradecanoylphorbol Acetate results in increased expression of MYC mRNA] (PMID 17106253)
- [sodium arsenite co-treated with Tetradecanoylphorbol Acetate] results in increased expression of MYC mRNA (PMID 16368122)
- [sodium arsenite co-treated with Tetradecanoylphorbol Acetate] results in increased expression of MYC protein (PMID 16368122)
- [Methylcholanthrene co-treated with Tetradecanoylphorbol Acetate] results in decreased expression of MYLK mRNA (PMID 23519560)
- 6-methoxyflavone inhibits the reaction [[Tetradecanoylphorbol Acetate co-treated with Ionomycin] affects the localization of NFATC2 protein] (PMID 25114106)
- Cyclosporine inhibits the reaction [[Tetradecanoylphorbol Acetate co-treated with Ionomycin] results in decreased phosphorylation of and affects the localization of NFATC2 protein] (PMID 25114106)
- [Ionomycin co-treated with Tetradecanoylphorbol Acetate] affects the localization of and results in decreased phosphorylation of NFATC2 protein (PMID 17615583)
- Sodium Acetate inhibits the reaction [[Ionomycin co-treated with Tetradecanoylphorbol Acetate] affects the localization of NFATC2 protein] (PMID 17615583)
- [Tetradecanoylphorbol Acetate co-treated with Ionomycin] results in decreased phosphorylation of and affects the localization of NFATC2 protein (PMID 25114106)
- honokiol analog inhibits the reaction [Tetradecanoylphorbol Acetate results in increased localization of and results in increased activity of NFKB1 protein] (PMID 19539808)
- [Tetradecanoylphorbol Acetate co-treated with 9,10-Dimethyl-1,2-benzanthracene] results in increased expression of NFKB1 protein (PMID 23835587)
- Tetradecanoylphorbol Acetate results in increased activity of [NFKB1 protein binds to NFKB1 protein] (PMID 10692565)
- Tetradecanoylphorbol Acetate results in increased activity of [NFKB1 protein binds to RELA protein] (PMID 10692565)
- Tetradecanoylphorbol Acetate results in increased localization of and results in increased activity of NFKB1 protein (PMID 19539808)
- [Ursolic Acid co-treated with Glucaric Acid] inhibits the reaction [[Tetradecanoylphorbol Acetate co-treated with 9,10-Dimethyl-1,2-benzanthracene] results in increased expression of NFKB1 protein] (PMID 23835587)
- 3-(4-methylphenylsulfonyl)-2-propenenitrile inhibits the reaction [Tetradecanoylphorbol Acetate results in increased phosphorylation of and results in increased degradation of NFKBIA protein] (PMID 16474181)
- Chlorogenic Acid inhibits the reaction [Tetradecanoylphorbol Acetate results in increased degradation of NFKBIA protein] (PMID 20026373)
- decursin inhibits the reaction [Tetradecanoylphorbol Acetate results in increased expression of NFKBIA protein] (PMID 31351099)
- Eugenol inhibits the reaction [[Tetradecanoylphorbol Acetate co-treated with 9,10-Dimethyl-1,2-benzanthracene] results in increased expression of NFKBIA protein modified form] (PMID 20043298)
- Hydrolyzable Tannins inhibits the reaction [Tetradecanoylphorbol Acetate results in increased degradation of NFKBIA protein] (PMID 20026373)
- lithol rubine BCA analog promotes the reaction [Tetradecanoylphorbol Acetate results in increased degradation of and results in increased phosphorylation of NFKBIA protein] (PMID 29462589)
- lithol rubine BCA promotes the reaction [Tetradecanoylphorbol Acetate results in increased degradation of and results in increased phosphorylation of NFKBIA protein] (PMID 29462589)
- piperine inhibits the reaction [Tetradecanoylphorbol Acetate results in increased phosphorylation of and results in increased degradation of NFKBIA protein] (PMID 22542552)
- pterostilbene inhibits the reaction [Tetradecanoylphorbol Acetate affects the localization of NFKBIA protein] (PMID 18551458)
- Resveratrol inhibits the reaction [Tetradecanoylphorbol Acetate affects the localization of NFKBIA protein] (PMID 18551458)
- Resveratrol inhibits the reaction [Tetradecanoylphorbol Acetate results in increased phosphorylation of and results in increased degradation of NFKBIA protein] (PMID 16474181)
- [Tetradecanoylphorbol Acetate co-treated with 9,10-Dimethyl-1,2-benzanthracene] results in increased expression of NFKBIA protein modified form (PMID 20043298)
- Tetradecanoylphorbol Acetate results in increased degradation of and results in increased phosphorylation of NFKBIA protein (PMID 29462589)
- Tetradecanoylphorbol Acetate results in increased phosphorylation of and results in increased degradation of NFKBIA protein (PMID 16474181, 22542552, 25818598)
- Chlorogenic Acid inhibits the reaction [Tetradecanoylphorbol Acetate results in increased phosphorylation of and results in increased activity of NFKBIB protein] (PMID 20026373)
- Hydrolyzable Tannins inhibits the reaction [Tetradecanoylphorbol Acetate results in increased phosphorylation of and results in increased activity of NFKBIB protein] (PMID 20026373)
- protocatechuic acid inhibits the reaction [Tetradecanoylphorbol Acetate results in increased phosphorylation of and results in increased activity of NFKBIB protein] (PMID 20026373)
- Tetradecanoylphorbol Acetate results in increased phosphorylation of and results in increased activity of NFKBIB protein (PMID 20026373)
- [Methylcholanthrene co-treated with Tetradecanoylphorbol Acetate] results in decreased expression of NGF mRNA (PMID 23519560)
- [Methylcholanthrene co-treated with Tetradecanoylphorbol Acetate] results in decreased expression of NKD2 mRNA (PMID 23519560)
- NMES1 affects the susceptibility to Tetradecanoylphorbol Acetate (PMID 16044405)
- decursin inhibits the reaction [Tetradecanoylphorbol Acetate results in increased expression of NOS1 protein] (PMID 31351099)
- [9,10-Dimethyl-1,2-benzanthracene co-treated with Tetradecanoylphorbol Acetate] results in increased expression of NOS2 protein (PMID 32662567)
- Anti-Inflammatory Agents inhibits the reaction [Tetradecanoylphorbol Acetate results in increased expression of NOS2 mRNA] (PMID 24304388)
- Anti-Inflammatory Agents inhibits the reaction [Tetradecanoylphorbol Acetate results in increased expression of NOS2 protein] (PMID 24304388)
- beta-elemene inhibits the reaction [[9,10-Dimethyl-1,2-benzanthracene co-treated with Tetradecanoylphorbol Acetate] results in increased expression of NOS2 protein] (PMID 32662567)
- Chlorogenic Acid inhibits the reaction [Tetradecanoylphorbol Acetate results in increased expression of NOS2 protein] (PMID 20026373)
- Chlorogenic Acid inhibits the reaction [[Tetradecanoylphorbol Acetate results in increased expression of NOS2 protein] which results in increased abundance of Nitrites] (PMID 20026373)
- corosolic acid inhibits the reaction [Tetradecanoylphorbol Acetate results in increased expression of NOS2 mRNA] (PMID 32135139)
- decursin inhibits the reaction [Tetradecanoylphorbol Acetate results in increased expression of NOS2 protein] (PMID 31351099)
- Eugenol inhibits the reaction [[Tetradecanoylphorbol Acetate co-treated with 9,10-Dimethyl-1,2-benzanthracene] results in increased expression of NOS2 protein] (PMID 20043298)
- Eugenol inhibits the reaction [Tetradecanoylphorbol Acetate results in increased expression of NOS2 protein] (PMID 20043298)
- gingerol inhibits the reaction [Tetradecanoylphorbol Acetate results in increased expression of NOS2 protein] (PMID 18683823)
- honokiol analog inhibits the reaction [Tetradecanoylphorbol Acetate results in increased expression of NOS2 protein] (PMID 19539808)
- Hydrolyzable Tannins inhibits the reaction [Tetradecanoylphorbol Acetate results in increased expression of NOS2 protein] (PMID 20026373)
- Hydrolyzable Tannins inhibits the reaction [[Tetradecanoylphorbol Acetate results in increased expression of NOS2 protein] which results in increased abundance of Nitrites] (PMID 20026373)
- protocatechuic acid inhibits the reaction [Tetradecanoylphorbol Acetate results in increased expression of NOS2 protein] (PMID 20026373)
- protocatechuic acid inhibits the reaction [[Tetradecanoylphorbol Acetate results in increased expression of NOS2 protein] which results in increased abundance of Nitrites] (PMID 20026373)
- pterostilbene inhibits the reaction [Tetradecanoylphorbol Acetate results in increased activity of NOS2 protein] (PMID 18551458)
- Resveratrol inhibits the reaction [Tetradecanoylphorbol Acetate results in increased activity of NOS2 protein] (PMID 18551458)
- Resveratrol inhibits the reaction [Tetradecanoylphorbol Acetate results in increased expression of NOS2 protein] (PMID 24672638)
- shogaol inhibits the reaction [Tetradecanoylphorbol Acetate results in increased expression of NOS2 protein] (PMID 18683823)
- [Tetradecanoylphorbol Acetate co-treated with 9,10-Dimethyl-1,2-benzanthracene] results in increased expression of NOS2 protein (PMID 20043298)
- [Tetradecanoylphorbol Acetate results in increased expression of NOS2 protein] which results in increased abundance of Nitrites (PMID 20026373)
- yakuchinone-A inhibits the reaction [Tetradecanoylphorbol Acetate results in increased expression of NOS2 mRNA] (PMID 12086399)
- yakuchinone-A inhibits the reaction [Tetradecanoylphorbol Acetate results in increased expression of NOS2 protein] (PMID 12086399)
- yakuchinone B inhibits the reaction [Tetradecanoylphorbol Acetate results in increased expression of NOS2 mRNA] (PMID 12086399)
- yakuchinone B inhibits the reaction [Tetradecanoylphorbol Acetate results in increased expression of NOS2 protein] (PMID 12086399)
- decursin inhibits the reaction [Tetradecanoylphorbol Acetate results in increased expression of NOS3 protein] (PMID 31351099)
- [Tetradecanoylphorbol Acetate co-treated with [Cadmium Chloride results in increased abundance of Cadmium]] affects the expression of NPY1R mRNA (PMID 31904401)
- Tetradecanoylphorbol Acetate inhibits the reaction [Copper results in increased expression of NQO1 mRNA] (PMID 18752316)
- Tetradecanoylphorbol Acetate inhibits the reaction [Copper results in increased expression of NQO1 protein] (PMID 18752316)
- Tetradecanoylphorbol Acetate inhibits the reaction [Lead results in increased expression of NQO1 mRNA] (PMID 18752316)
- Tetradecanoylphorbol Acetate inhibits the reaction [Lead results in increased expression of NQO1 protein] (PMID 18752316)
- Tetradecanoylphorbol Acetate inhibits the reaction [Mercury results in increased expression of NQO1 mRNA] (PMID 18752316)
- Tetradecanoylphorbol Acetate inhibits the reaction [Mercury results in increased expression of NQO1 protein] (PMID 18752316)
- bisindolylmaleimide I inhibits the reaction [Tetradecanoylphorbol Acetate results in decreased expression of NR0B1 protein] (PMID 18787026)
- Cycloheximide inhibits the reaction [Tetradecanoylphorbol Acetate results in decreased expression of NR0B1 mRNA] (PMID 18787026)
- Dactinomycin inhibits the reaction [Tetradecanoylphorbol Acetate results in decreased expression of NR0B1 mRNA] (PMID 18787026)
- NR0B1 protein inhibits the reaction [NR4A1 protein promotes the reaction [Tetradecanoylphorbol Acetate results in increased expression of STAR mRNA]] (PMID 18787026)
- NR0B1 protein inhibits the reaction [NR5A1 protein promotes the reaction [Tetradecanoylphorbol Acetate results in increased expression of STAR mRNA]] (PMID 18787026)
- NR0B1 protein inhibits the reaction [Tetradecanoylphorbol Acetate results in increased expression of NR4A1 protein] (PMID 18787026)
- NR0B1 protein inhibits the reaction [[Tetradecanoylphorbol Acetate results in increased expression of STAR protein] which results in increased abundance of Progesterone] (PMID 18787026)
- Tetradecanoylphorbol Acetate inhibits the reaction [NR0B1 protein binds to STAR promoter] (PMID 18787026)
- bisindolylmaleimide I inhibits the reaction [Tetradecanoylphorbol Acetate results in increased expression of NR4A1 protein] (PMID 19282384)
- NR4A1 protein promotes the reaction [Tetradecanoylphorbol Acetate promotes the reaction [Bucladesine results in increased expression of STAR mRNA]] (PMID 19282384)
- NR4A1 protein promotes the reaction [Tetradecanoylphorbol Acetate results in increased expression of STAR mRNA] (PMID 18787026, 19282384)
- Tetradecanoylphorbol Acetate promotes the reaction [Bucladesine results in increased expression of NR4A1 protein] (PMID 19282384)
- NR5A1 protein promotes the reaction [Tetradecanoylphorbol Acetate results in increased expression of STAR mRNA] (PMID 18787026)
- [Colforsin co-treated with Tetradecanoylphorbol Acetate] results in increased expression of NRG1 mRNA (PMID 21047912)
- U 0126 inhibits the reaction [[Colforsin co-treated with Tetradecanoylphorbol Acetate] results in increased expression of NRG1 mRNA] (PMID 21047912)
- [Methylcholanthrene co-treated with Tetradecanoylphorbol Acetate] results in decreased expression of NRXN2 mRNA (PMID 23519560)
- corosolic acid inhibits the reaction [Tetradecanoylphorbol Acetate results in increased methylation of NSG2 gene] (PMID 32135139)
- [Tetradecanoylphorbol Acetate co-treated with [Cadmium Chloride results in increased abundance of Cadmium]] affects the expression of NTRK2 mRNA (PMID 31904401)
- [Tetradecanoylphorbol Acetate co-treated with [Cadmium Chloride results in increased abundance of Cadmium]] affects the expression of OAS1A mRNA (PMID 31904401)
- [Tetradecanoylphorbol Acetate co-treated with [Cadmium Chloride results in increased abundance of Cadmium]] affects the expression of OAS1F mRNA (PMID 31904401)
- [Tetradecanoylphorbol Acetate co-treated with [Cadmium Chloride results in increased abundance of Cadmium]] affects the expression of OAS2 mRNA (PMID 31904401)
- [Tetradecanoylphorbol Acetate co-treated with [Cadmium Chloride results in increased abundance of Cadmium]] affects the expression of OASL2 mRNA (PMID 31904401)
- bullatacin inhibits the reaction [Tetradecanoylphorbol Acetate results in increased activity of ODC1 protein] (PMID 9270009)
- Colchicine inhibits the reaction [Tetradecanoylphorbol Acetate results in increased activity of ODC1 protein] (PMID 9270009)
- Croton Oil inhibits the reaction [Tetradecanoylphorbol Acetate results in increased activity of ODC1 protein] (PMID 11243714)
- Curcumin inhibits the reaction [Tetradecanoylphorbol Acetate results in increased activity of ODC1 protein] (PMID 12628514)
- deguelin inhibits the reaction [Tetradecanoylphorbol Acetate results in increased expression of ODC1 mRNA] (PMID 9270009, 9834970)
- geraniol inhibits the reaction [Tetradecanoylphorbol Acetate results in increased expression of ODC1 protein] (PMID 22760862)
- Glutathione inhibits the reaction [Tetradecanoylphorbol Acetate results in increased activity of ODC1 protein] (PMID 3098411)
- Iron-Dextran Complex promotes the reaction [Tetradecanoylphorbol Acetate results in increased activity of ODC1 protein] (PMID 12065085)
- Iron, Dietary deficiency inhibits the reaction [Tetradecanoylphorbol Acetate results in increased activity of ODC1 protein] (PMID 14997284)
- Iron promotes the reaction [Tetradecanoylphorbol Acetate results in increased activity of ODC1 protein] (PMID 12065085, 12504893)
- perillyl alcohol inhibits the reaction [Tetradecanoylphorbol Acetate results in increased activity of ODC1 protein] (PMID 19161993)
- phenethyl isothiocyanate inhibits the reaction [Tetradecanoylphorbol Acetate results in increased activity of ODC1 protein] (PMID 12628514)
- Phycocyanin inhibits the reaction [Tetradecanoylphorbol Acetate results in increased expression of ODC1 mRNA] (PMID 22986104)
- Phycocyanin inhibits the reaction [Tetradecanoylphorbol Acetate results in increased expression of ODC1 protein] (PMID 22986104)
- Podophyllotoxin inhibits the reaction [Tetradecanoylphorbol Acetate results in increased activity of ODC1 protein] (PMID 9270009)
- Quercetin inhibits the reaction [Tetradecanoylphorbol Acetate results in increased activity of ODC1 protein] (PMID 12628514)
- Sodium Selenite inhibits the reaction [Tetradecanoylphorbol Acetate results in increased activity of ODC1 protein] (PMID 3098411)
- Tamoxifen inhibits the reaction [Tetradecanoylphorbol Acetate results in increased activity of ODC1 protein] (PMID 12628514)
- Vinblastine inhibits the reaction [Tetradecanoylphorbol Acetate results in increased activity of ODC1 protein] (PMID 9270009)
- Vitamin E inhibits the reaction [Tetradecanoylphorbol Acetate results in increased activity of ODC1 protein] (PMID 3098411)
- yakuchinone-A inhibits the reaction [Tetradecanoylphorbol Acetate results in increased activity of ODC1 protein] (PMID 12201673)
- yakuchinone-A inhibits the reaction [Tetradecanoylphorbol Acetate results in increased expression of ODC1 mRNA] (PMID 12201673)
- yakuchinone B inhibits the reaction [Tetradecanoylphorbol Acetate results in increased activity of ODC1 protein] (PMID 12201673)
- yakuchinone B inhibits the reaction [Tetradecanoylphorbol Acetate results in increased expression of ODC1 mRNA] (PMID 12201673)
- [Tetradecanoylphorbol Acetate co-treated with [Cadmium Chloride results in increased abundance of Cadmium]] affects the expression of OLFML2A mRNA (PMID 31904401)
